Pathway figure: The pain pathway
Paper: Advances in perioperative pain management for total knee arthroplasty: a review of multimodal analgesic approaches. Chengcheng Zhao, et al. J Orthop Surg Res. 2024;19(NA). PMC11658298, F1

Caption: Modulation of the pain pathway. Lines marked with a (−) sign indicate inhibitory effects, while lines with a ( +) sign represent stimulatory effects. NMDA, N-Methyl-D-Aspartate receptor antagonists; NSAIDs, nonsteroidal anti-inflammatory drugs. This figure highlights the critical importance of targeting multiple points along the pain signaling pathway to effectively manage pain
